Perthiols (cpd27848) in ModelSEED biochemistry

formula HRS2, charge 0; SMILES *SS

Synonyms: a persulfide; a perthiol

MetaCyc Perthiols

Formed in:
- Thiols <=> Perthiols (rxn22251)
Consumed in:
- DsrEFH-Complexes + Perthiols <=> DsrEFH-Persulfides + Thiols (rxn22252)
- L-Cysteine-Desulfurases + Perthiols <=> C15812 + Thiols (rxn48102)